Alginate biosynthesis in Azotobacter vinelandii

Class: Glycan biosynthesis

Member: Alginate biosynthesis protein Alg44, gene alg44, UniProt P94200
  Location: Periplasm
  Function: Required for alginate biosynthesis.
Member: Glycosyltransferase alg8, gene alg8, UniProt P94199, EC 2.4.-.-
  Location: Cell membrane; Multi-pass membrane protein
  Function: Possibly a processive enzyme that polymerizes GDP-mannuronic acid.
Member: GDP-mannose 6-dehydrogenase, gene algD, UniProt P51585, EC 1.1.1.132
  GDP-alpha-D-mannose + 2 NAD(+) + H2O = GDP-alpha-D-mannuronate + 2 NADH + 3 H(+) [RHEA:21728]
  Function: Catalyzes the oxidation of guanosine diphospho-D-mannose (GDP-D-mannose) to GDP-D-mannuronic acid, a precursor for alginate polymerization. The alginate layer causes a mucoid phenotype and is essential for cyst formation.
Member: Alginate production protein AlgE, gene algE, UniProt Q44497
  Location: Cell outer membrane; Peripheral membrane protein
  Function: Has non-porin-like, channel-forming properties and probably functions as an alginate permeability pore.
Member: Mannuronan C5-epimerase AlgE1, gene algE1, UniProt Q44494, EC 5.1.3.37
  [(1->4)-beta-D-mannuronosyl](n) = [alginate](n) [RHEA:45572] PMID:9812987
  Cofactors: Ca(2+)
  Regulation: Inhibited by zinc.
  Location: Secreted
Member: Mannuronan C5-epimerase AlgE2, gene algE2, UniProt Q44495, EC 5.1.3.37
  [(1->4)-beta-D-mannuronosyl](n) = [alginate](n) [RHEA:45572] PMID:8188585
  Cofactors: Ca(2+)
  Regulation: Inhibited by zinc.
  Location: Secreted
  Function: Converts beta-D-mannuronic acid (M) to alpha-L-guluronic acid (G), producing a polymer with gel-forming capacity, required for the formation of the cyst coat.
Member: Mannuronan C5-epimerase AlgE3, gene algE3, UniProt Q44496, EC 5.1.3.37
  [(1->4)-beta-D-mannuronosyl](n) = [alginate](n) [RHEA:45572]
  Cofactors: Ca(2+)
  Regulation: Inhibited by zinc.
  Location: Secreted
  Function: Converts beta-D-mannuronic acid (M) to alpha-L-guluronic acid (G), producing a polymer with gel-forming capacity, required for the formation of the cyst coat.
  Evidence for the pathway: by similarity
Member: Mannuronan C5-epimerase AlgE4, gene algE4, UniProt Q44493, EC 5.1.3.37
  [(1->4)-beta-D-mannuronosyl](n) = [alginate](n) [RHEA:45572] PMID:10212201
  Cofactors: Ca(2+)
  Regulation: Inhibited by zinc.
  Location: Secreted
  Evidence for the pathway: curator inference
Member: Mannuronan C5-epimerase AlgE5, gene algE5, UniProt Q44492, EC 5.1.3.37
  [(1->4)-beta-D-mannuronosyl](n) = [alginate](n) [RHEA:45572]
  Cofactors: Ca(2+)
  Regulation: Inhibited by zinc.
  Location: Secreted
  Evidence for the pathway: by similarity
Member: Mannuronan C5-epimerase AlgE6, gene algE6, UniProt Q9ZFH0, EC 5.1.3.37
  [(1->4)-beta-D-mannuronosyl](n) = [alginate](n) [RHEA:45572] PMID:9864314
  Cofactors: Ca(2+)
  Regulation: Inhibited by zinc.
  Location: Secreted
Member: Alginate lyase 7, gene algE7, UniProt Q9ZFG9, EC 4.2.2.3, 5.1.3.37
  Eliminative cleavage of alginate to give oligosaccharides with 4-deoxy-alpha-L-erythro-hex-4-enuronosyl groups at their non-reducing ends and beta-D-mannuronate at their reducing end. PMID:11390391
  [(1->4)-beta-D-mannuronosyl](n) = [alginate](n) [RHEA:45572] PMID:9864314, PMID:11390391
  Cofactors: Ca(2+)
  Regulation: Inhibited by zinc.
  Location: Secreted
  Function: Converts beta-D-mannuronic acid (M) to alpha-L-guluronic acid (G). Has both epimerase and lyase activities. Contributes to abortive encystment by degrading the coat from inside the cyst. Important for cyst germination.
Member: Alginate biosynthesis protein AlgF, gene algF, UniProt P70799
  Location: Periplasm
  Function: Together with AlgI and AlgJ, forms an inner membrane complex which probably interacts with the alginate polymerization-transport complex and adds acetyl groups at the O-2 and O-3 positions of mannuronate residues. Acetylation of alginate increases cyst resistance to desiccation.
Member: Mannuronan C5-epimerase AlgG, gene algG, UniProt P70805, EC 5.1.3.37
  [(1->4)-beta-D-mannuronosyl](n) = [alginate](n) [RHEA:45572] PMID:8830682
  Regulation: Inhibited by zinc.
  Location: Periplasm
  Evidence for the pathway: by similarity
Member: Probable alginate O-acetylase AlgI, gene algI, UniProt O52196, EC 2.3.1.-
  Location: Cell inner membrane; Multi-pass membrane protein
  Function: Together with AlgJ and AlgF, forms an inner membrane complex which probably interacts with the alginate polymerization-transport complex and adds acetyl groups at the O-2 and O-3 positions of mannuronate residues. Acetylation of alginate increases cyst resistance to desiccation.
Member: Probable alginate O-acetylase AlgJ, gene algJ, UniProt O52197, EC 2.3.1.-
  Location: Cell inner membrane; Peripheral membrane protein; Periplasmic side. Periplasm
  Function: Together with AlgI and AlgF, forms an inner membrane complex which probably interacts with the alginate polymerization-transport complex and adds acetyl groups at the O-2 and O-3 positions of mannuronate residues. Acetylation of alginate increases cyst resistance to desiccation.
Member: Alginate biosynthesis protein AlgK, gene algK, UniProt P94202
  Location: Cell outer membrane; Lipid-anchor; Periplasmic side
  Function: May be involved in the polymerization of mannuronate to alginate.
Member: Alginate biosynthesis protein AlgX, gene algX, UniProt O52194, EC 2.3.1.-
  Location: Periplasm
  Function: Plays two roles in the biosynthesis of the exopolysaccharide alginate: protects alginate from degradation as the polymer traverses the periplasm, and also plays a role in its O-acetylation. Probably has acetyltransferase activity in vivo (By similarity).
